Category: PI3K-AKT-PTEN signaling pathway
Organism: Homo sapiens
Source: CPAD, pathway

Members (2):
- LMNA, TP53I3